Imitrodast sodium (JAN)
KEGG drug D09774
Also called: RS 5186

## Properties
Formula: C13H11N2O2S. Na
Exact mass: 282.0439
Mol weight: 282.30

## Efficacy
Antiasthmatic, Thromboxane A2 (TXA2) receptor antagonist

## Targets
TBXA2R

## Pathways of the targets
Calcium signaling pathway (hsa04020)
Neuroactive ligand-receptor interaction (hsa04080)

## Interactions
Drug interaction

## Class
Anti-allergic agent
DG01517  Thromboxane A2 receptor antagonist

## Classification
Drug groups > Anti-allergic agent > DG01517  Thromboxane A2 receptor antagonist
Target-based classification of drugs > G Protein-coupled receptors > Rhodopsin family > Thromboxane > TBXA2R

## Cross-references
CAS: 113817-57-5
PubChem: 124490514
LigandBox: D09774
